Organism: Methanocaldococcus jannaschii (strain ATCC 43067 / DSM 2661 / JAL-1 / JCM 10045 / NBRC 100440) (Methanococcus jannaschii)

Member: Bifunctional enzyme Fae/Hps, gene fae-hps (MJ1447), UniProt Q58842, EC 4.2.1.147, 4.1.2.43
  5,6,7,8-tetrahydromethanopterin + formaldehyde = 5,10-methylenetetrahydromethanopterin + H2O [RHEA:24678]
  D-ribulose 5-phosphate + formaldehyde = D-arabino-hex-3-ulose 6-phosphate [RHEA:25201] PMID:16237021
  Evidence for the pathway: experimental (PMID:16237021)
Member: 3-hexulose-6-phosphate isomerase, gene phi (MJ1247), UniProt Q58644, EC 5.3.1.27
  D-arabino-hex-3-ulose 6-phosphate = beta-D-fructose 6-phosphate [RHEA:25900]
  Evidence for the pathway: experimental (PMID:16237021)
Member: Ribose-5-phosphate isomerase A, gene rpiA (MJ1603), UniProt Q58998, EC 5.3.1.6
  aldehydo-D-ribose 5-phosphate = D-ribulose 5-phosphate [RHEA:14657]
  Evidence for the pathway: experimental (PMID:16237021)

Pathway: D-ribose 5-phosphate biosynthesis (carbohydrate biosynthesis) in Methanocaldococcus jannaschii (strain ATCC 43067 / DSM 2661 / JAL-1 / JCM 10045 / NBRC 100440) (Methanococcus jannaschii).
